MNXR193408: enoyl-CoA hydratase

Reaction: a medium-chain (2E)-2-methyl-2-enoyl-CoA + H2O = a medium-chain (3S)-3-hydroxy-2-methylacyl-CoA
Not balanced or not checked.
EC numbers: 4.2.1.17 (enoyl-CoA hydratase)

The same reaction in each source database:
- MetaCyc RXN-21780: a medium-chain (3S)-3-hydroxy-2-methylacyl-CoA <=> a medium-chain (2E)-2-methyl-2-enoyl-CoA + H2O
